MNXR185255: ent-cassa-12,15-diene hydroxylase

Reaction: ent-cassa-12,15-diene + Reduced flavin + O2 = ent-cassa-12,15-dien-3beta-ol + Flavin + H2O
Not balanced or not checked.
Compounds:
- ent-cassa-12,15-diene (MNXM1107104; chebi:50060), C20H32, charge 0, SMILES C=CC1=CC[C@@H]2[C@H](CC[C@@H]3C(C)(C)CCC[C@@]23C)[C@@H]1C
- Reduced flavin (MNXM728242; seedM:cpd21035), C12H11N4O2*, charge 0, SMILES [*]N1C2=CC(C)=C(C)C=C2NC2C(=O)NC(=O)N=C21
- O2 (MNXM735438; chebi:15379), O2, charge 0, SMILES O=O
- ent-cassa-12,15-dien-3beta-ol (MNXM125262; metacycM:CPD-16689), C20H32O, charge 0, SMILES C=CC1=CC[C@@H]2[C@H](CCC3C(C)(C)[C@H](O)CC[C@]32C)[C@@H]1C
- Flavin (MNXM729101; seedM:cpd11630), C12H9N4O2*, charge 0, SMILES [*]N1C2=CC(C)=C(C)C=C2N=C2C(=O)NC(=O)N=C21
- H2O (WATER; mnx:WATER), H2O, charge 0, SMILES [H]O[H]

The same reaction in each source database:
- ModelSEED rxn43595 (ent-cassa-12,15-diene hydroxylase): O2 + ent-Cassa-12,15-diene + Reduced flavin = H2O + H+ + Flavin + 3alpha-hydroxy-ent-cassa-12,15-diene
